5-Dehydrogluconate (cpd00781) in ModelSEED biochemistry

formula C6H9O7, charge -1, mass 193.0; SMILES O=C(CO)[C@@H](O)[C@H](O)[C@@H](O)C(=O)[O-]; InChIKey IZSRJDGCGRAUAR-MROZADKFSA-M

Synonyms: 5-Dehydro-D-gluconate; 5-Keto-D-gluconic acid; 5-dehydro-D-gluconate; 5-dehydro-D-gluconate anion; 5-dehydro-D-gluconate(1-); 5-keto-D-gluconate; 5-keto-D-gluconic acid; 5-ketogluconate

KEGG C01062; MetaCyc 5-DEHYDROGLUCONATE; ChEBI 58143; BiGG 5dglcn

Formed in:
- NAD + GLCN <=> NADH + H+ + 5-Dehydrogluconate (rxn01276, EC 1.1.1.69)
- NADP + GLCN <=> NADPH + H+ + 5-Dehydrogluconate (rxn01278, EC 1.1.1.69)
- NAD + L-Idonate <=> NADH + H+ + 5-Dehydrogluconate (rxn03953, EC 1.1.1.264, 1.1.1.366)
- NADP + L-Idonate <=> NADPH + H+ + 5-Dehydrogluconate (rxn03954, EC 1.1.1.128, 1.1.1.264)
- H+ [outside] + 5-Dehydrogluconate [outside] <=> H+ [inside] + 5-Dehydrogluconate [inside] (rxn08011)
- 5-Dehydrogluconate [inside] <=> 5-Dehydrogluconate [outside] (rxn08012)
- NADH + H+ + 2,5-diketo-D-gluconate <=> NAD + 5-Dehydrogluconate (rxn08346)
- NADPH + H+ + 2,5-diketo-D-gluconate <=> NADP + 5-Dehydrogluconate (rxn08347, EC 1.1.1.-, 1.1.1.215)
- L-Idonate + NAD-P-OR-NOP <=> H+ + 5-Dehydrogluconate + NADH-P-OR-NOP (rxn16877, EC 1.1.1.264)
- GLCN + NAD-P-OR-NOP <=> H+ + 5-Dehydrogluconate + NADH-P-OR-NOP (rxn19797, EC 1.1.1.69)
Consumed in:
- 5-Dehydrogluconate <=> Glycolaldehyde + L-threo-tetruronate (rxn22395)
- 5-Dehydrogluconate + G7891-MONOMER <=> MONOMER0-1301 (rxn28623)